starch degradation in Arabidopsis thaliana
Subsystem of OptFlux repository model Arabidopsis_core_model, a genome-scale metabolic model of Arabidopsis thaliana. It holds 8 reactions and 10 genes.

1. amylase (bAMY1_h), EC 3.2.1.1, 3.2.1.2
   H2O, water + Starch, X+5 glucose units -> Starch, X+3 glucose units + Maltose  (chloroplast)
   Genes: AMY3 and (BMY3 or BAM1 or BAM2 or CT-BMY or BAM5 or BAM6)

2. disproportionating enzyme (DPE12_h), EC 2.4.1.25
   Starch, X+1 glucose units + Maltose -> Starch, X+2 glucose units + Glucose  (chloroplast)
   Genes: DPE1 or DPE2

3. disproportionating enzyme (DPE13_h), EC 2.4.1.25
   Starch, X+2 glucose units + Maltose -> Starch, X+3 glucose units + Glucose  (chloroplast)
   Genes: DPE1 or DPE2

4. amylase (bAMY2_h), EC 3.2.1.1, 3.2.1.2
   H2O, water + Starch, X+3 glucose units -> Starch, X+1 glucose units + Maltose  (chloroplast)
   Genes: AMY3 and (BMY3 or BAM1 or BAM2 or CT-BMY or BAM5 or BAM6)

5. disproportionating enzyme (DPE11_h), EC 2.4.1.25
   2 Starch, X+3 glucose units -> Starch, X+5 glucose units + Glucose  (chloroplast)
   Genes: DPE1 or DPE2

6. (starch) phosphorylase (StP1_h), EC 3.2.1.1, 2.4.1.1
   Orthophosphate + Starch, X+2 glucose units -> Glucose 1-phosphate + Starch, X+1 glucose units  (chloroplast)
   Genes: AMY3 and PHS2

7. disproportionating enzyme (DPE2_c), EC 2.4.1.25
   Starch, X+1 glucose units + Maltose -> Starch, X+2 glucose units + Glucose  (cytosol)
   Genes: DPE1 or DPE2

8. (starch) phosphorylase (StP21_c), EC 2.4.1.1
   Starch, X+2 glucose units + Orthophosphate -> Starch, X+1 glucose units + Glucose 1-phosphate  (cytosol)
   Genes: PHS2